CRISPR/Cas9-Mediated Targeted Mutagenesis of CYP93E2 Modulates the Triterpene Saponin Biosynthesis in Medicago truncatula
CRISPR/Cas9-Mediated Targeted Mutagenesis of CYP93E2 Modulates the Triterpene Saponin Biosynthesis in Medicago truncatula. Massimo Confalonieri, et al. Front Plant Sci. 2021;12:690231. PMC8350446, F1

Biosynthetic pathway of triterpene sapogenins in Medicago truncatula.
